indican biosynthesis

Source: MetaCyc pathway diagram

Identifier: PWY-6068

Processes:
1. NADH + H+ + O2 + indole => cis-indole-2,3-dihydrodiol + NAD+
   catalysed by: NDO (naphthalene 1,2-dioxygenase complex ferredoxin component, naphthalene 1,2-dioxygenase complex oxygenase component β subunit, naphthalene 1,2-dioxygenase complex oxygenase component α subunit, naphthalene 1,2-dioxygenase complex ferredoxin reductase component); p-cumate 2,3-dioxygenase (CmtAc, CmtAb, CmtAd, CmtAa)
2. cis-indole-2,3-dihydrodiol => indoxyl + H2O
3. UDP-α-D-glucose + indoxyl => indican + UDP + H+
   catalysed by: indoxyl-UDPG glucosyltransferase
